MNXR101312: M4A transamidase, endoplasmic reticulum

Reaction: M LPAREN em RPAREN 3gacpail hs (MNXM147142) + Glycophosphatidylinositol (GPI)-anchored protein precursor (MNXM7401) = M LPAREN em RPAREN 3gacpail prot hs (MNXM148339) + Glycophosphatidylinositol (GPI) signal sequence (C-terminal peptide) (MNXM6283)
Not balanced or not checked.

The same reaction in each source database:
- BiGG M4ATAer (M4A transamidase, endoplasmic reticulum): Glycophosphatidylinositol (GPI) signal sequence (C-terminal peptide) + M LPAREN em RPAREN 3gacpail prot hs r = M LPAREN em RPAREN 3gacpail hs r + Glycophosphatidylinositol (GPI)-anchored protein precursor
